Organism: Homo sapiens

Regulation collected from pathway and interaction resources:
1. AR (Androgen receptor) regulates transcription of [this gene product] [HTRIdb; PMID 20610535]
2. Binding partners, no direction known: NAGS [HPRD, SPIKE; PMID 16169070]

Intercellular roles and location: intracellular, transmembrane

Target: TMEM39B
Identifier: Q9GZU3
Protein name: Transmembrane protein 39B